Compound: L791456
KEGG compound C11718
Also called: Etoricoxib

[Properties]
- Formula: C18H15ClN2O2S
- Exact mass: 358.0543
- Mol weight: 358.84

[Comment]
- Same as: D03710

[Cross-references]
- CAS: 202409-33-4
- PubChem: 13883
- PDB-CCD: 5CH[PDBj]
- NIKKAJI: J1.126.176K
